Pathway figure: CD44 In Sarcomas: A Comprehensive Review and Future Perspectives
Paper: CD44 In Sarcomas: A Comprehensive Review and Future Perspectives. Enrique Fernández-Tabanera, et al. Front Oncol. 2022;12:909450. PMC9247467, F3
Possible Homo sapiens genes, matched automatically to the figure's text: MMP14, ADAM10, ADAM17, SOX2, NANOG, MMP9, TWIST1, CD44
Possible Mus musculus genes, matched automatically to the figure's text: Ank, Mmp14, Adam10, Adam17, Sox2, Nanog, Myc, Mmp9, Twist1, Cd44

Caption: Schematic representation of the signaling pathways activated through CD44. (A) Interaction between adaptor molecules Ankyrin (blue) and Ezrin-Radixin-Moesin (green) with the intracellular domain CD44-ICD. This interaction triggers modifications in the cytoskeletal disposition and the activation of specific pathways (e.g., c-Met activation, Ras-MAPK cascade, Snail/β-catenin translocation, or PI3K-AKT pathway activation). As consequence, this via is involved in epithelial‐mesenchymal transition mechanisms (EMT) and the activation of angiogenesis, proliferation, and invasion mechanisms. (B) Schematic representations of CD44-ICD signaling via, including the sequential proteolytic cleavage of the CD44 protein. 1) The ectodomain shedding is induced by PKC, Ca2+ influx or cytokines that activate the MMPs (ADAM17, ADAM10 and MMP14, respectively). 2) The presenilin-y-secretase complex is activated and processes the ICD through the specific cleavage sites in the transmembrane domain (residues L-A and residues I-A). GSIs (γ-secretase inhibitors) and the merlin protein can inhibit this second proteolytic processing. 3) The ICD is released and translocated to the nucleus upregulating stemness factors, activators of cell proliferation, epithelial‐mesenchymal transition mechanisms (EMT) regulators and CD44 itself.
